Type: protein
Organism: Homo sapiens

Curated causal relations that act on it:
- NR3C1 (Glucocorticoid receptor) up-regulates [this protein] (indirect).
  Evidence (PMID 11154266; Homo sapiens): These results indicate that functional interactions between the glucocorticoid and mineralocorticoid receptors in activating specific gene transcription are probably more complex than has been previously appreciated.
- 11-deoxycorticosterone (small molecule) up-regulates the activity of [this protein] by chemical activation.
  Evidence (PMID 8282004; Chlorocebus aethiops, COS-1 cell): The sex steroid progesterone bound with an affinity (ki < 0.01 nM) even higher than that of aldosterone to the human [this protein] and effectively antagonized the effect of aldosterone via the human [this protein] in functional co-transfection assays. This indicates that progesterone has potent antimineralocorticoid properties, while its antiglucocorticoid effects were less pronounced. The partial agonistic activities of antihormones in this assay suggest a direct interaction of antihormone-receptor complexes with the response elements on the DNA. aldosterone shows a higher functional sensitivity for the human [this protein] than deoxycorticosterone (higher affinity) or cortisol (similar affinity). Moreover, the very high binding affinity of the human [this protein] for progesterone (k i < 0.0l nM) in combination with the very low agonistic activity indicates that progesterone may act as a potent human [this protein] antagonist that is even more effective than spironolactone (k~ = 5.7 nM), which displays no partial agonistic activity (fig. 4).
- aldosterone (small molecule) up-regulates the activity of [this protein] by chemical activation.
  Evidence (PMID 8282004; Chlorocebus aethiops, COS-1 cell): The sex steroid progesterone bound with an affinity (ki < 0.01 nM) even higher than that of aldosterone to the human [this protein] and effectively antagonized the effect of aldosterone via the human [this protein] in functional co-transfection assays. This indicates that progesterone has potent antimineralocorticoid properties, while its antiglucocorticoid effects were less pronounced. The partial agonistic activities of antihormones in this assay suggest a direct interaction of antihormone-receptor complexes with the response elements on the DNA. aldosterone shows a higher functional sensitivity for the human [this protein] than deoxycorticosterone (higher affinity) or cortisol (similar affinity). Moreover, the very high binding affinity of the human [this protein] for progesterone (k i < 0.0l nM) in combination with the very low agonistic activity indicates that progesterone may act as a potent human [this protein] antagonist that is even more effective than spironolactone (k~ = 5.7 nM), which displays no partial agonistic activity (fig. 4).
- cortisol (small molecule) up-regulates the activity of [this protein] by chemical activation.
  Evidence (PMID 8282004; Chlorocebus aethiops, COS-1 cell): The sex steroid progesterone bound with an affinity (ki < 0.01 nM) even higher than that of aldosterone to the human [this protein] and effectively antagonized the effect of aldosterone via the human [this protein] in functional co-transfection assays. This indicates that progesterone has potent antimineralocorticoid properties, while its antiglucocorticoid effects were less pronounced. The partial agonistic activities of antihormones in this assay suggest a direct interaction of antihormone-receptor complexes with the response elements on the DNA. aldosterone shows a higher functional sensitivity for the human [this protein] than deoxycorticosterone (higher affinity) or cortisol (similar affinity). Moreover, the very high binding affinity of the human [this protein] for progesterone (k i < 0.0l nM) in combination with the very low agonistic activity indicates that progesterone may act as a potent human [this protein] antagonist that is even more effective than spironolactone (k~ = 5.7 nM), which displays no partial agonistic activity (fig. 4).
- fludrocortisone (chemical) up-regulates the activity of [this protein] by chemical activation.
  Evidence (PMID 8282004; Chlorocebus aethiops, COS-1 cell): The sex steroid progesterone bound with an affinity (ki < 0.01 nM) even higher than that of aldosterone to the human [this protein] and effectively antagonized the effect of aldosterone via the human [this protein] in functional co-transfection assays. This indicates that progesterone has potent antimineralocorticoid properties, while its antiglucocorticoid effects were less pronounced. The partial agonistic activities of antihormones in this assay suggest a direct interaction of antihormone-receptor complexes with the response elements on the DNA. aldosterone shows a higher functional sensitivity for the human [this protein] than deoxycorticosterone (higher affinity) or cortisol (similar affinity). Moreover, the very high binding affinity of the human [this protein] for progesterone (k i < 0.0l nM) in combination with the very low agonistic activity indicates that progesterone may act as a potent human [this protein] antagonist that is even more effective than spironolactone (k~ = 5.7 nM), which displays no partial agonistic activity (fig. 4).
- Nitrendipine (chemical) down-regulates the activity of [this protein] by chemical inhibition.
  Evidence (PMID 18250364; in vitro): Here we report a surprising finding, that the dihydropyridine CCBs have MR antagonist activity. A number of dihydropyridine CCBs compete for aldosterone binding to the MR ligand binding domain (LBD), block aldosterone-induced recruitment of coactivators, and inhibit aldosterone-induced gene expression.
- dexamethasone (chemical) down-regulates the activity of [this protein] by chemical inhibition.
  Evidence (PMID 8282004; Chlorocebus aethiops, COS-1 cell): The sex steroid progesterone bound with an affinity (ki < 0.01 nM) even higher than that of aldosterone to the human [this protein] and effectively antagonized the effect of aldosterone via the human [this protein] in functional co-transfection assays. This indicates that progesterone has potent antimineralocorticoid properties, while its antiglucocorticoid effects were less pronounced. The partial agonistic activities of antihormones in this assay suggest a direct interaction of antihormone-receptor complexes with the response elements on the DNA. aldosterone shows a higher functional sensitivity for the human [this protein] than deoxycorticosterone (higher affinity) or cortisol (similar affinity). Moreover, the very high binding affinity of the human [this protein] for progesterone (k i < 0.0l nM) in combination with the very low agonistic activity indicates that progesterone may act as a potent human [this protein] antagonist that is even more effective than spironolactone (k~ = 5.7 nM), which displays no partial agonistic activity (fig. 4).
- drospirenone (chemical) down-regulates the activity of [this protein] by chemical inhibition.
  Evidence (PMID 1493716; Rattus norvegicus, kidney): Dihydrospirorenone is a potent aldosterone antagonist 8 times as potent as spironolactone and antiandrogenic (0.3 times cyproterone acetate). The high binding affinity of dihydrospirorenone to the binding sites of the [this protein] of rat kidney with an RBA value of 230% compared to aldosterone is remarkable. This reflects the strong antimineralocorticoid activity of this compound which was evaluated in adrenalectomized rats.
- eplerenone (chemical) down-regulates the activity of [this protein] by chemical inhibition.
  Evidence (PMID 18038968; in vitro): Indeed, eplerenone, 1, also acts as a [this protein] antagonist and is used to treat numerous patients for hypertension and congestive heart failure.
- felodipine (chemical) down-regulates the activity of [this protein] by chemical inhibition.
  Evidence (PMID 18250364; in vitro): Here we report a surprising finding, that the dihydropyridine CCBs have MR antagonist activity. A number of dihydropyridine CCBs compete for aldosterone binding to the MR ligand binding domain (LBD), block aldosterone-induced recruitment of coactivators, and inhibit aldosterone-induced gene expression.
- nimodipine (chemical) down-regulates the activity of [this protein] by chemical inhibition.
  Evidence (PMID 18250364; in vitro): Here we report a surprising finding, that the dihydropyridine CCBs have MR antagonist activity. A number of dihydropyridine CCBs compete for aldosterone binding to the MR ligand binding domain (LBD), block aldosterone-induced recruitment of coactivators, and inhibit aldosterone-induced gene expression.
- progesterone (small molecule) down-regulates the activity of [this protein] by chemical inhibition.
  Evidence (PMID 8282004; Chlorocebus aethiops, COS-1 cell): The sex steroid progesterone bound with an affinity (ki < 0.01 nM) even higher than that of aldosterone to the human [this protein] and effectively antagonized the effect of aldosterone via the human [this protein] in functional co-transfection assays. This indicates that progesterone has potent antimineralocorticoid properties, while its antiglucocorticoid effects were less pronounced. The partial agonistic activities of antihormones in this assay suggest a direct interaction of antihormone-receptor complexes with the response elements on the DNA. aldosterone shows a higher functional sensitivity for the human [this protein] than deoxycorticosterone (higher affinity) or cortisol (similar affinity). Moreover, the very high binding affinity of the human [this protein] for progesterone (k i < 0.0l nM) in combination with the very low agonistic activity indicates that progesterone may act as a potent human [this protein] antagonist that is even more effective than spironolactone (k~ = 5.7 nM), which displays no partial agonistic activity (fig. 4).
- spironolactone (chemical) down-regulates the activity of [this protein] by chemical inhibition.
  Evidence (PMID 18038968; in vitro): Results of the RALES trial (Randomized Aldactone Evaluation Study) demonstrated that the published MR antagonist spironolactone, added to standard therapy, reduced mortality due to all causes by 30% as well as reduced hospitalizations and improved cardiac function in patients with severe heart failure.2
- GRK5 (G protein-coupled receptor kinase 5) down-regulates [this protein] by phosphorylation.
  Evidence (PMID 32326036; Homo sapiens): We report that GRK5 phosphorylates and inhibits the cardiac MR whereas GRK2 phosphorylates and desensitizes GPER.
- MAPK1 (Mitogen-activated protein kinase 1) destabilizes [this protein] by phosphorylation at Ser287 (SVKSPVSsPNNVTLR), Ser263 (NVGSPLSsPLSSMKS), Ser196 (EKSPSVCsPLNMTSS), Ser227 (FGSFPVHsPITQGTP), Ser238 (QGTPLTCsPNVENRG), Ser361 (TLRDVVPsPDTQEKG).
  Evidence (PMID 22798426; Homo sapiens, M1 melanoma cell): Taken together, these data suggest that ERK1/2 directly phosphorylates the MR on several serine residues present in its NTD, that the upward shift of MR is mainly due to receptor phosphorylation, and finally that these sites represent the major aldosterone-inducible targets for MR phosphorylation.MR phosphorylation limits the transcriptional activity.Taken together, these results provide evidence that MR phosphorylation plays a role in aldosterone-mediated ubiquitylation and degradation.
- MAPK3 (Mitogen-activated protein kinase 3) destabilizes [this protein] by phosphorylation at Ser227 (FGSFPVHsPITQGTP), Ser263 (NVGSPLSsPLSSMKS), Ser196 (EKSPSVCsPLNMTSS), Ser287 (SVKSPVSsPNNVTLR), Ser361 (TLRDVVPsPDTQEKG), Ser238 (QGTPLTCsPNVENRG).
  Evidence (PMID 22798426; Homo sapiens, M1 melanoma cell): Taken together, these data suggest that ERK1/2 directly phosphorylates the MR on several serine residues present in its NTD, that the upward shift of MR is mainly due to receptor phosphorylation, and finally that these sites represent the major aldosterone-inducible targets for MR phosphorylation.MR phosphorylation limits the transcriptional activity.Taken together, these results provide evidence that MR phosphorylation plays a role in aldosterone-mediated ubiquitylation and degradation.

Regulated entity: NR3C2
Identifier: P08235
Protein name: Mineralocorticoid receptor